Biosynthesis of primycin in Saccharomonospora azurea SZMC 14600

Organism: Saccharomonospora azurea SZMC 14600 (NCBI taxon 1114959)
Biosynthetic class: PKS
Locus: AHBX01000216.1, positions 70636-183316
Annotation: completeness unknown, quality questionable.

Compounds
- primycin: C55H103N3O17, 1077.7287 Da; SMILES CCCCC1C(O)C(C)CCC(O)CCCC(O)CCCC(O)C(C)=CC(O[C@H]2O[C@H](CO)[C@@H](O)[C@@H]2O)C(O)CC(O)CC(O)CC(O)CC(O)CCCCC(C)=CC(C)C(OC1=O)C(C)C(O)CCCNC(N)=N; bioactivity: antibacterial at 0.06 µg/mL, antifungal at 64.0 µg/mL; database ids npatlas:NPA04540

Genes, in cluster order
- SZMC14600_23345 (EHK80142.1; 187 aa, - strand): transcriptional regulator, TetR family protein. predicted role: regulatory
- SZMC14600_23350 (EHK80143.1; 199 aa, + strand): dihydrofolate reductase
- SZMC14600_23355 (EHK80144.1; 103 aa, + strand): hypothetical protein
- SZMC14600_23360 (EHK80145.1; 132 aa, + strand): hypothetical protein
- SZMC14600_23365 (EHK80146.1; 148 aa, - strand): hypothetical protein
- SZMC14600_23370 (EHK80147.1; 153 aa, - strand): acetyltransferase
- SZMC14600_23375 (EHK80148.1; 237 aa, - strand): hydrolase or acyltransferase of alpha/beta superfamily protein. predicted role: biosynthetic, additional; domains Abhydrolase_6, PF00561
- SZMC14600_23380 (EHK80149.1; 100 aa, + strand): ArsR family transcriptional regulator. predicted role: regulatory
- SZMC14600_23385 (EHK80150.1; 129 aa, + strand): Glyoxalase/bleomycin resistance protein/dioxygenase
- SZMC14600_23390 (EHK80151.1; 254 aa, - strand): regulatory protein TetR. predicted role: regulatory
- SZMC14600_23395 (EHK80152.1; 386 aa, + strand): hypothetical protein
- SZMC14600_23400 (EHK80153.1; 144 aa, + strand): cytidine deaminase. EC 3.5.4.5
- SZMC14600_23405 (EHK80154.1; 535 aa, + strand): acetyl/propionyl-CoA carboxylase, carboxyltransferase subunit. predicted role: biosynthetic, additional
- SZMC14600_23410 (EHK80155.1; 774 aa, + strand): Penicillin amidase
- SZMC14600_23415 (EHK80156.1; 393 aa, - strand): hypothetical protein
- SZMC14600_23420 (EHK80157.1; 112 aa, - strand): hypothetical protein
- SZMC14600_23425 (EHK80158.1; 262 aa, + strand): ABC transporter. predicted role: transport
- SZMC14600_23430 (EHK80159.1; 517 aa, + strand): hypothetical protein
- SZMC14600_23435 (EHK80160.1; 428 aa, - strand): cytochrome p450-like enzyme. predicted role: biosynthetic, additional; domains p450
- SZMC14600_23440 (EHK80161.1; 501 aa, + strand): hypothetical protein
- SZMC14600_23445 (EHK80162.1; 318 aa, + strand): hypothetical protein. predicted role: biosynthetic, additional; domain order PKS_AT
- SZMC14600_23450 (EHK80163.1; 5141 aa, + strand): acyl transferase. predicted role: biosynthetic; domain order PKS_PP - PKS_KS(Modular-KS) - PKS_AT - PKS_DH - PKS_KR - PKS_PP - PKS_KS(Modular-KS) - PKS_AT - PKS_KR - PKS_PP - PKS_KS(Modular-KS) - PKS_AT - PKS_DH - PKS_KR - PKS_PP - PKS_Docking_Cterm
- SZMC14600_23455 (EHK80164.1; 763 aa, + strand): hypothetical protein
- SZMC14600_23460 (EHK80165.1; 1998 aa, + strand): beta-ketoacyl synthase. predicted role: biosynthetic; domain order PKS_Docking_Nterm - PKS_KS(Modular-KS) - PKS_AT - PKS_DH - PKS_ER - PKS_KR
- SZMC14600_23465 (EHK80166.1; 3702 aa, + strand): beta-ketoacyl synthase. predicted role: biosynthetic; domain order PKS_PP - PKS_KS(Modular-KS) - PKS_AT - PKS_DH - PKS_ER - PKS_KR - PKS_PP - PKS_KS(Modular-KS) - PKS_AT - PKS_KR - ACP - PKS_Docking_Cterm
- SZMC14600_23470 (EHK80167.1; 5860 aa, + strand): modular polyketide synthase. predicted role: biosynthetic; domain order PKS_KS(Modular-KS) - PKS_AT - PKS_KR - PKS_PP - PKS_KS(Modular-KS) - PKS_AT - PKS_KR - PKS_PP - PKS_KS(Modular-KS) - PKS_AT - PKS_KR - PKS_PP - PKS_KS(Modular-KS) - PKS_AT - PKS_KR - PKS_PP - PKS_Docking_Cterm
- SZMC14600_23475 (EHK80168.1; 642 aa, + strand): acyl transferase. predicted role: biosynthetic; domain order PKS_Docking_Nterm - PKS_KS(Modular-KS)
- SZMC14600_23480 (EHK80169.1; 6354 aa, + strand): acyl transferase. predicted role: biosynthetic; domain order PKS_AT - PKS_DH - PKS_KR - PKS_PP - PKS_KS(Modular-KS) - PKS_AT - PKS_KR - ACP - PKS_KS(Modular-KS) - PKS_AT - PKS_DH - PKS_ER - PKS_KR - PKS_PP - PKS_KS(Modular-KS) - PKS_AT - PKS_KR - PKS_PP - PKS_KS(Modular-KS)
- SZMC14600_23485 (EHK80170.1; 1659 aa, + strand): acyl transferase. predicted role: biosynthetic, additional; domain order PKS_AT - PKS_DH - PKS_ER - PKS_KR - ACP - PKS_Docking_Cterm
- SZMC14600_23490 (EHK80171.1; 1828 aa, + strand): modular polyketide synthase. predicted role: biosynthetic; domain order PKS_Docking_Nterm - PKS_KS(Modular-KS) - PKS_AT - PKS_KR - PKS_PP - Thioesterase
- SZMC14600_23495 (EHK80172.1; 375 aa, - strand): agmatinase
- SZMC14600_23500 (EHK80173.1; 67 aa, - strand): hypothetical protein
- SZMC14600_23505 (EHK80174.1; 331 aa, + strand): ABC transporter ATP-binding protein. predicted role: transport
- SZMC14600_23510 (EHK80175.1; 269 aa, + strand): ABC-transporter transmembrane protein. predicted role: transport
- SZMC14600_23515 (EHK80176.1; 398 aa, + strand): two-component histidine kinase. predicted role: regulatory
- SZMC14600_23520 (EHK80177.1; 212 aa, + strand): two-component system response regulator. predicted role: regulatory
- SZMC14600_23525 (EHK80178.1; 982 aa, + strand): ATPase-like protein. predicted role: regulatory

References: PMID 22328759, PMID 28000508, doi:10.1177/1934578X19858210, doi:10.1016/j.ijmm.2014.08.001, doi:10.1016/j.bbamem.2011.09.020